EC 3.4.14.5: dipeptidyl-peptidase IV (BRENDA) (part 11 of 33)
Reaction: release of an N-terminal dipeptide, Xaa-Yaa-/-Zaa-, from a polypeptide, preferentially when Yaa is Pro, provided Zaa is neither Pro nor hydroxyproline
Inhibitors (-) in Homo sapiens: interactions important for binding are the pi-pi stacking interaction of the pyridopyrimidine-dione ring with Tyr547, its H-bond interaction to the backbone NH of Tyr631 and the OH of Ser630, and polar interactions between the basic amine and Glu205, Glu206 and Tyr662, high selectivity for dipeptidyl peptidase IV over dipeptidyleptidase DPP8 [Lam 2012]; ethyl-2-(4-(((S)-1-((S)-2-amino-(4-fluorophenyl)propanoyl)pyrrolidine-2-carboxamido)-methyl)phenoxy)acetate (compound exhibits high selectivities against dipeptidyl peptidases FAP, DPP 7, DPP 8, and DPP 9, with inhibition rates <50% at 20 microg/ml) [Zhang 2012]; ethyl-2-(4-(((S)-1-((S)-2-amino-3-(2-fluorophenyl)propanoyl)pyrrolidine-2-carboxamido)-methyl)phenoxy)acetate (compound exhibits high selectivities against dipeptidyl peptidases FAP, DPP 7, DPP 8, and DPP 9, with inhibition rates <50% at 20 microg/ml) [Zhang 2012]; 2-(2-[4-(4-chloro-phenyl)-piperazin-1-yl]-2-oxoethylsulfanyl)-4-hydroxy-6-phenyl-pyrimidine-5-carbonitrile (single dose of 10 mg/kg of the compound significantly reduces glucose excursion during oral glucose tolerance test in streptozotocin-induced diabetic rat model) [Sharma 2013]; 2-([2-(4-aminopiperidin-1-yl)-2-oxoethyl]sulfanyl)-4-hydroxy-6-phenylpyrimidine-5-carbonitrile (single dose of 10 mg/kg of the compound significantly reduces glucose excursion during oral glucose tolerance test in streptozotocin-induced diabetic rat model) [Sharma 2013]; N-[(3R)-3-amino-4-(2,4,5-trifluorophenyl)butyl]-6-(trifluoromethyl)-3,4-dihydropyrrolo[1,2-a]pyrazine-2(1H)-carboxamide (good enzyme inhibitory activity and excellent selectivity for isoform DPP4 over dipeptidyl peptidase family homologues DPP8 and DPP9. Compound shows efficacy similar to that of sitagliptin in the oral glucose tolerance test) [Zhu 2013]; (3R)-4-[(3R)-3-amino-4-(2,4,5-trifluorophenyl)butanoyl]-3-[(2-methylpropan-2-yl)oxymethyl]piperazin-2-one (i.e. evogliptin) [Lee 2017]; Ala-Ala-Leu-Glu-Gln-Thr-Glu-Arg (inhibitory peptide from hydrolysate of Hypophthalmichthys molitrix muscle) [Zhang 2019]; Lys-Ala-Val-Gly-Glu-Pro-Pro-Leu-Phe (inhibitory peptide from hydrolysate of Hypophthalmichthys molitrix muscle, exhibits the dual inhibition against both DPP-IV and angiotensin-converting enzyme) [Zhang 2019]
Ki in Homo sapiens: 0.0000038 mM for isoleucyl-(2)-cyanopyrrolidine (pH 7.6, 30°C, recombinant soluble enzyme) [Baer 2003]; 0.000085 mM for isoleucyl-thiazolidine (pH 7.6, 30°C, recombinant soluble enzyme) [Baer 2003]; 0.00014 mM for Nepsilon-nitrobenzyloxycarbonyl-Lys-thiazolidide [Stoeckel-Maschek 2003]; 0.00022 mM for Ile-thiazolidide [Stoeckel-Maschek 2003]; 0.00042 mM for Nepsilon-nitrobenzyloxycarbonyl-Lys-pyrrolidide [Stoeckel-Maschek 2003]; 0.00055 mM for Ile-pyrrolidide [Stoeckel-Maschek 2003]; 0.0079 mM for Trp-thiazolidide [Stoeckel-Maschek 2003]; 0.0186 mM for Trp-pyrrolidide [Stoeckel-Maschek 2003]; 0.0247 mM for Nepsilon-nitrobenzyloxycarbonyl-Lys-Pro [Stoeckel-Maschek 2003]; 0.0292 mM for Ile-Pro [Stoeckel-Maschek 2003]; 0.136 mM for Phe-Pro-PSI[P(OEt)2] [Stoeckel-Maschek 2003]; 0.185 mM for Trp-Pro [Stoeckel-Maschek 2003]; 0.000001 mM for Ile cyanothiazolidide (pH 7.5, 37°) [Leiting 2003]; 0.000044 mM for cyclohexylglycine thiazolidide (pH 7.5, 37°) [Leiting 2003]; 0.0002 mM for Lys thiazolidide (pH 7.5, 37°) [Leiting 2003]; 0.00022 mM for threo-Ile thiazolidide (pH 7.5, 37°) [Leiting 2003]; 0.00028 mM for Val thiazolidide (pH 7.5, 37°) [Leiting 2003]; 0.00067 mM for Lys piperidide (pH 7.5, 37°) [Leiting 2003]; 0.00089 mM for Val pyrrolidide (pH 7.5, 37°) [Leiting 2003]; 0.0035 mM for Diprotin A (pH 7.5, 37°) [Leiting 2003]; inhibition kinetics [Lorey 2003]; 0.002 mM for human HIV-1 Trp2-Tat(1-9) peptide (pH 7.6, 30°C, recombinant, soluble enzyme) [Lorey 2003]; 0.005 mM for thromboxane A2 receptor peptide TXA2-R(1-9) (pH 7.6, 30°C, recombinant, soluble enzyme) [Lorey 2003]; 0.012 mM for Met-Trp1-G-CSF(1-8) peptide (pH 7.6, 30°C, recombinant, soluble enzyme) [Lorey 2003]; 0.016 mM for interleukin-2 peptide Met-TRp1-IL-2(1-8) (pH 7.6, 30°C, recombinant, soluble enzyme) [Lorey 2003]; 0.025 mM for Met-Trp-Pro (pH 7.6, 30°C, recombinant, soluble enzyme) [Lorey 2003]; 0.043 mM for human HIV-1 Lys2-Tat(1-9) peptide (pH 7.6, 30°C, recombinant, soluble enzyme) [Lorey 2003]; 0.044 mM for Trp2,Ile3-Tat(1-9) peptide (pH 7.6, 30°C, recombinant, soluble enzyme) [Lorey 2003]; 0.15 mM for human HIV-1 Trp1-Tat(1-9) peptide (pH 7.6, 30°C, recombinant, soluble enzyme) [Lorey 2003]; 0.2 mM for Met-Trp-Val (pH 7.6, 30°C, recombinant, soluble enzyme) [Lorey 2003]; 0.23 mM for human HIV-1 Tat(1-9) peptide (pH 7.6, 30°C, recombinant, soluble enzyme, versus substrate Gly-Pro-rhodamine R110-CO-(CH2)4Cl) [Lorey 2003]; 0.267 mM for human HIV-1 Tat(1-9) peptide (pH 7.6, 30°C, recombinant, soluble enzyme) [Lorey 2003]
Ki in Homo sapiens: 0.269 mM for interleukin-2 peptide Met-IL-2(1-12) (pH 7.6, 30°C, recombinant, soluble enzyme) [Lorey 2003]; 0.487 mM for human HIV-1 Gly3-Tat(1-9) peptide (pH 7.6, 30°C, recombinant, soluble enzyme) [Lorey 2003]; 1.75 mM for human HIV-1 Ile3-Tat(1-9) peptide (pH 7.6, 30°C, recombinant, soluble enzyme) [Lorey 2003]; 0.000006 mM for NVP-DPP728 (pH 7.8, 25°C, glycosylated recombinant soluble enzyme ectodomain) [Thoma 2003]; 0.0046 mM for Ile-Pro-Ile (pH 7.8, 25°C, glycosylated recombinant soluble enzyme ectodomain) [Thoma 2003]; 0.000001 mM for 2-([8-(3-aminopiperidin-1-yl)-1,3-dimethyl-2,6-dioxo-1,2,3,6-tetrahydro-7H-purin-7-yl]methyl)benzonitrile [Longenecker 2006]; 0.000002 mM for (2S)-1-[(2S)-2-amino-2-cyclopentylacetyl]pyrrolidine-2-carbonitrile [Longenecker 2006]; 0.000008 mM for (1R,3S)-2-[(2S)-2-amino-2-cyclopentylacetyl]-3-ethynylcyclopentanecarbonitrile [Longenecker 2006]; 0.00003 mM for (2S,5R)-1-[(2S)-2-amino-2-cyclopentylacetyl]-5-prop-1-yn-1-ylpyrrolidine-2-carbonitrile [Longenecker 2006]; 0.00000041 mM for (2S)-1-([(2S,5R)-5-([(6-bromo-1,3-benzodioxol-5-yl)oxy]methyl)pyrrolidin-2-yl]carbonyl)pyrrolidine-2-carbonitrile (pH 7.5) [Pei 2006]; 0.00000045 mM for 5-chloro-6-([(2R,5S)-5-([(2S)-2-cyanopyrrolidin-1-yl]carbonyl)pyrrolidin-2-yl]methoxy)nicotinic acid (pH 7.5) [Pei 2006]; 0.0000006 mM for (2S)-1-(((2S,5R)-5-[(2-chloro-4-cyanophenoxy)methyl]pyrrolidin-2-yl)carbonyl)pyrrolidine-2-carbonitrile (pH 7.5) [Pei 2006]; 0.00000063 mM for (2S)-1-([(2S,5R)-5-([2,4-dichloro-5-(dihydroxyamino)phenoxy]methyl)pyrrolidin-2-yl]carbonyl)pyrrolidine-2-carbonitrile (pH 7.5) [Pei 2006]; 0.00000066 mM for 3-bromo-4-([(2R,5S)-5-([(2S)-2-cyanopyrrolidin-1-yl]carbonyl)pyrrolidin-2-yl]methoxy)benzoic acid (pH 7.5) [Pei 2006]; 0.00000068 mM for (2S)-1-([(2S,5R)-5-([2-bromo-4-(methylsulfonodithioyl)phenoxy]methyl)pyrrolidin-2-yl]carbonyl)pyrrolidine-2-carbonitrile (pH 7.5) [Pei 2006]; 0.00000072 mM for (2S)-1-([(2S,5R)-5-([(2-chloropyridin-3-yl)oxy]methyl)pyrrolidin-2-yl]carbonyl)pyrrolidine-2-carbonitrile (pH 7.5) [Pei 2006]; 0.00000082 mM for 4-chloro-3-([(2R,5S)-5-([(2S)-2-cyanopyrrolidin-1-yl]carbonyl)pyrrolidin-2-yl]methoxy)benzoic acid (pH 7.5) [Pei 2006]; 0.00000085 mM for (2S)-1-(((2S,5R)-5-[(2-chlorophenoxy)methyl]pyrrolidin-2-yl)carbonyl)pyrrolidine-2-carbonitrile (pH 7.5) [Pei 2006]; 0.00000093 mM for 3-chloro-4-([(2R,5S)-5-([(2S)-2-cyanopyrrolidin-1-yl]carbonyl)pyrrolidin-2-yl]methoxy)benzoic acid (pH 7.5) [Pei 2006]; 0.000001 mM for 4-bromo-3-([(2R,5S)-5-([(2S)-2-cyanopyrrolidin-1-yl]carbonyl)pyrrolidin-2-yl]methoxy)benzoic acid (pH 7.5) [Pei 2006]
Ki in Homo sapiens: 0.0000014 mM for (2S)-1-([(2S,5R)-5-([2-chloro-4-(methylsulfonodithioyl)phenoxy]methyl)pyrrolidin-2-yl]carbonyl)pyrrolidine-2-carbonitrile (pH 7.5) [Pei 2006]; 0.0000016 mM for 4-([(2R,5S)-5-([(2S)-2-cyanopyrrolidin-1-yl]carbonyl)pyrrolidin-2-yl]methoxy)-3-methoxybenzoic acid (pH 7.5) [Pei 2006]; 0.0000016 mM for (2S)-1-(((2S,5R)-5-[(2,4-dichlorophenoxy)methyl]pyrrolidin-2-yl)carbonyl)pyrrolidine-2-carbonitrile (pH 7.5) [Pei 2006]; 0.0000025 mM for (2S)-1-(((2S,5R)-5-[(1-naphthyloxy)methyl]pyrrolidin-2-yl)carbonyl)pyrrolidine-2-carbonitrile (pH 7.5) [Pei 2006]; 0.0000027 mM for (2S)-1-(((2S,5R)-5-[(1,3-benzodioxol-4-yloxy)methyl]pyrrolidin-2-yl)carbonyl)pyrrolidine-2-carbonitrile (pH 7.5) [Pei 2006]; 0.0000035 mM for (2S)-1-(((2S,5R)-5-[(2-methylphenoxy)methyl]pyrrolidin-2-yl)carbonyl)pyrrolidine-2-carbonitrile (pH 7.5) [Pei 2006]; 0.0000044 mM for (2S)-1-(((2S,5R)-5-[(4-cyanophenoxy)methyl]pyrrolidin-2-yl)carbonyl)pyrrolidine-2-carbonitrile (pH 7.5) [Pei 2006]; 0.0000046 mM for (2S)-1-(((2S,5R)-5-[(4-bromophenoxy)methyl]pyrrolidin-2-yl)carbonyl)pyrrolidine-2-carbonitrile (pH 7.5) [Pei 2006]; 0.0000068 mM for (2S)-1-([(2S,5R)-5-(phenoxymethyl)pyrrolidin-2-yl]carbonyl)pyrrolidine-2-carbonitrile (pH 7.5) [Pei 2006]; 0.0000068 mM for (2S)-1-([(2S,5R)-5-(([2-chloro-5-(dihydroxymethyl)pyridin-3-yl]oxy)methyl)pyrrolidin-2-yl]carbonyl)pyrrolidine-2-carbonitrile (pH 7.5) [Pei 2006]; 0.0000072 mM for (2S)-1-(((2S,5R)-5-[(4-methylphenoxy)methyl]pyrrolidin-2-yl)carbonyl)pyrrolidine-2-carbonitrile (pH 7.5) [Pei 2006]; 0.0000083 mM for cis-(2S)-1-([(2S)-5-methylpyrrolidin-2-yl]carbonyl)pyrrolidine-2-carbonitrile (pH 7.5) [Pei 2006]; 0.0000089 mM for (2S)-1-([(2S,5R)-5-([(4-bromophenyl)amino]methyl)pyrrolidin-2-yl]carbonyl)pyrrolidine-2-carbonitrile (pH 7.5) [Pei 2006]; 0.00001 mM for 5-chloro-2-([(2R,5S)-5-([(2S)-2-cyanopyrrolidin-1-yl]carbonyl)pyrrolidin-2-yl]methoxy)benzoic acid (pH 7.5) [Pei 2006]; 0.000011 mM for (2S)-1-(((2S,5R)-5-[(4-methoxyphenoxy)methyl]pyrrolidin-2-yl)carbonyl)pyrrolidine-2-carbonitrile (pH 7.5) [Pei 2006]; 0.000012 mM for (2S)-1-([(2S,5R)-5-(anilinomethyl)pyrrolidin-2-yl]carbonyl)pyrrolidine-2-carbonitrile (pH 7.5) [Pei 2006]; 0.000015 mM for 1-([(5S)-5-([(2S)-2-cyanopyrrolidin-1-yl]carbonyl)pyrrolidin-2-yl]methyl)-3-phenylurea [Pei 2006]; 0.00002 mM for (2S)-1-[(2S)-pyrrolidin-2-ylcarbonyl]pyrrolidine-2-carbonitrile (pH 7.5) [Pei 2006]; 0.00002 mM for N-([(2R,5S)-5-([(2S)-2-cyanopyrrolidin-1-yl]carbonyl)pyrrolidin-2-yl]methyl)benzamide (pH 7.5) [Pei 2006]
Ki in Homo sapiens: 0.000021 mM for cis-(2S)-1-([(2S)-5-prop-2-yn-1-ylpyrrolidin-2-yl]carbonyl)pyrrolidine-2-carbonitrile (pH 7.5) [Pei 2006]; 0.00003 mM for (2S)-1-(((2S,5R)-5-[(benzyloxy)methyl]pyrrolidin-2-yl)carbonyl)pyrrolidine-2-carbonitrile (pH 7.5) [Pei 2006]; 0.000033 mM for cis-(2S)-1-([(2S)-5-ethylpyrrolidin-2-yl]carbonyl)pyrrolidine-2-carbonitrile (pH 7.5) [Pei 2006]; 0.000044 mM for (2S)-1-([(2S,5R)-5-(([dihydroxy(phenyl)-'4-sulfanyl]amino)methyl)pyrrolidin-2-yl]carbonyl)pyrrolidine-2-carbonitrile (pH 7.5) [Pei 2006]; 0.000076 mM for (2S)-1-(((2S,5R)-5-[(2,6-dichlorophenoxy)methyl]pyrrolidin-2-yl)carbonyl)pyrrolidine-2-carbonitrile (pH 7.5) [Pei 2006]; 0.000103 mM for trans-(2S)-1-([(2S)-5-ethylpyrrolidin-2-yl]carbonyl)pyrrolidine-2-carbonitrile (pH 7.5) [Pei 2006]; 0.000143 mM for trans-(2S)-1-([(2S)-5-prop-2-yn-1-ylpyrrolidin-2-yl]carbonyl)pyrrolidine-2-carbonitrile (pH 7.5) [Pei 2006]; 0.000317 mM for cis-(2S)-1-([(2S)-5-propylpyrrolidin-2-yl]carbonyl)pyrrolidine-2-carbonitrile (pH 7.5) [Pei 2006]; 0.00072 mM for cis-(2S)-1-([(2S)-5-phenylpyrrolidin-2-yl]carbonyl)pyrrolidine-2-carbonitrile (pH 7.5) [Pei 2006]; 0.000764 mM for cis-(2S)-1-([(2S)-5-(2-hydroxyethyl)pyrrolidin-2-yl]carbonyl)pyrrolidine-2-carbonitrile (pH 7.5) [Pei 2006]; 0.000867 mM for trans-(2S)-1-([(2S)-5-(2-hydroxyethyl)pyrrolidin-2-yl]carbonyl)pyrrolidine-2-carbonitrile (pH 7.5) [Pei 2006]; 0.00128 mM for (2R,5S)-5-([(2S)-2-cyanopyrrolidin-1-yl]carbonyl)-N-phenylpyrrolidine-2-carboxamide (pH 7.5) [Pei 2006]; 0.00131 mM for (2R,5S)-N-(4-bromophenyl)-5-([(2S)-2-cyanopyrrolidin-1-yl]carbonyl)pyrrolidine-2-carboxamide (pH 7.5) [Pei 2006]; 0.00161 mM for (2S)-1-([(2S,5R)-5-(morpholin-4-ylmethyl)pyrrolidin-2-yl]carbonyl)pyrrolidine-2-carbonitrile (pH 7.5) [Pei 2006]; 0.000003 mM for (2S)-2-amino-N-(cyanomethyl)-N-ethyl-2-(3-hydroxy-1-adamantyl)acetamide [Magnin 2006]; 0.000018 mM for (2S)-2-amino-N-(cyanomethyl)-2-(3-hydroxy-1-adamantyl)-N-methylacetamide [Magnin 2006]; 0.000023 mM for (2S)-2-amino-N-(cyanomethyl)-2-(3,5-dihydroxy-1-adamantyl)-N-methylacetamide [Magnin 2006]; 0.000027 mM for (2S)-2-(1-adamantyl)-2-amino-N-(cyanomethyl)-N-ethylacetamide [Magnin 2006]; 0.000037 mM for (2S)-2-(1-adamantyl)-N-allyl-2-amino-N-(cyanomethyl)acetamide [Magnin 2006]; 0.000074 mM for (2S)-2-(1-adamantyl)-2-amino-N-(cyanomethyl)-N-methylacetamide [Magnin 2006]; 0.00014 mM for (2S)-2-amino-N-(cyanomethyl)-N-cyclobutyl-3,3-dimethylbutanamide [Magnin 2006]; 0.000182 mM for (2S)-2-amino-N-(cyanomethyl)-N-ethyl-3,3-dimethylbutanamide [Magnin 2006]
Ki in Homo sapiens: 0.000188 mM for (2S)-2-(1-adamantyl)-2-amino-N-(cyanomethyl)-N-cyclopropylacetamide [Magnin 2006]; 0.000212 mM for (2S)-N-allyl-2-amino-N-(cyanomethyl)-3,3-dimethylbutanamide [Magnin 2006]; 0.00026 mM for (2S)-2-amino-N-(cyanomethyl)-N,3-dimethylbutanamide [Magnin 2006]; 0.000399 mM for (2S)-2-(1-adamantyl)-2-amino-N-(1-cyanoethyl)acetamide [Magnin 2006]; 0.000507 mM for (2S)-2-amino-N-(cyanomethyl)-N,3,3-trimethylbutanamide [Magnin 2006]; 0.000513 mM for (2S)-2-amino-N-(1-cyanoethyl)-N,3,3-trimethylbutanamide [Magnin 2006]; 0.000673 mM for (2S)-2-(1-adamantyl)-2-amino-N-(cyanomethyl)-N-propylacetamide [Magnin 2006]; 0.001311 mM for (2S)-2-amino-N-(cyanomethyl)-N-cyclopropyl-3,3-dimethylbutanamide [Magnin 2006]; 0.004422 mM for (2S)-2-amino-N-(1-cyanoethyl)-3,3-dimethylbutanamide [Magnin 2006]; 0.0000006 mM for saxagliptin [Simpkins 2007, Gallwitz 2008]; 0.000001 mM for (2-(4-((2-(2S,5R)-2-cyano-5-ethynyl-1-pyrrolidinyl)-2-oxoethyl)amino)-4-methyl-1-piperidinyl)-4-pyridinecarboxylic acid [Madar 2006]; 0.000001 mM for (2S)-1-[(2R)-2-amino-2-cyclopentylacetyl]pyrrolidine-2-carbonitrile [Madar 2006]; 0.000001 mM for 6-[4-([2-[(2R,5S)-2,5-dicyanopyrrolidin-1-yl]-2-oxoethyl]amino)-4-methylpiperidin-1-yl]pyridine-3-carboxylic acid [Madar 2006]; 0.000003 mM for (2R,5S)-1-[N-[1-(5-cyanopyridin-2-yl)-4-methylpiperidin-4-yl]glycyl]pyrrolidine-2,5-dicarbonitrile [Madar 2006]; 0.000004 mM for (2S)-1-[(1-adamantylamino)acetyl]pyrrolidine-2-carbonitrile [Madar 2006]; 0.000004 mM for 6-[[4-([2-[(2S)-2-cyanopyrrolidin-1-yl]-2-oxoethyl]amino)cyclohexyl]oxy]nicotinonitrile [Madar 2006]; 0.000005 mM for 6-[[4-([2-[(2S,5R)-2-cyano-5-ethynylpyrrolidin-1-yl]-2-oxoethyl]amino)cyclohexyl]oxy]pyridine-3-carbonitrile [Madar 2006]; 0.000008 mM for (2S,5R)-1-[(2R)-2-amino-2-cyclopentylacetyl]-5-ethynylpyrrolidine-2-carbonitrile [Madar 2006]; 0.000008 mM for (2S,5R)-1-[(2R)-2-amino-4-methylpentanoyl]-5-ethynylpyrrolidine-2-carbonitrile [Madar 2006]; 0.00001 mM for (2S)-1-[(tert-butylamino)acetyl]pyrrolidine-2-carbonitrile [Madar 2006]; 0.000011 mM for (2S)-1-[(cyclopentylamino)acetyl]pyrrolidine-2-carbonitrile [Madar 2006]; 0.000022 mM for (2S,5R)-1-[(cyclopentylamino)acetyl]-5-ethynylpyrrolidine-2-carbonitrile [Madar 2006]; 0.000024 mM for (2S,5R)-1-[(2R)-2-amino-2-cyclopentylacetyl]-5-prop-1-yn-1-ylpyrrolidine-2-carbonitrile [Madar 2006]; 0.000025 mM for (2S,5R)-1-[(tert-butylamino)acetyl]-5-ethynylpyrrolidine-2-carbonitrile [Madar 2006]; 0.000049 mM for (2S,5R)-1-[(2R)-2-amino-4-methylpentanoyl]-5-methylpyrrolidine-2-carbonitrile [Madar 2006]
Ki in Homo sapiens: 0.000062 mM for (2S,5R)-1-[N-(3-hydroxytricyclo[3.3.1.13,7]dec-1-yl)glycyl]-5-prop-1-yn-1-ylpyrrolidine-2-carbonitrile [Madar 2006]; 0.000079 mM for (2S,5R)-1-[(cyclohexylamino)acetyl]-5-ethynylpyrrolidine-2-carbonitrile [Madar 2006]; 0.00009 mM for (2S,5R)-1-[[(cis-1-ethyl-4-hydroxycyclohexyl)amino]acetyl]-5-ethynylpyrrolidine-2-carbonitrile [Madar 2006]; 0.000096 mM for (2S,5R)-1-[(2R)-2-amino-2-cyclohexylacetyl]-5-ethynylpyrrolidine-2-carbonitrile [Madar 2006]; 0.000097 mM for (2S,5R)-1-[(2R)-2-amino-2-cyclopentylacetyl]-5-methylpyrrolidine-2-carbonitrile [Madar 2006]; 0.000811 mM for (2S,5S)-1-[(cyclopentylamino)acetyl]-5-methylpyrrolidine-2-carbonitrile [Madar 2006]; 0.000959 mM for (2S,5R)-1-[(cyclopentylamino)acetyl]-5-prop-1-yn-1-ylpyrrolidine-2-carbonitrile [Madar 2006]; 0.0038 mM for (2S,5R)-1-[(2R)-2-amino-2-cyclopentylacetyl]-5-vinylpyrrolidine-2-carbonitrile [Madar 2006]; 0.0000012 mM for (3R)-1-[6-[(3R,4R)-3-amino-4-(2,4,5-trifluorophenyl)piperidin-1-yl]pyrimidin-4-yl]pyrrolidin-3-ol [Pei 2007]; 0.0000016 mM for (3R,4R)-1-[6-(3,3-difluoropyrrolidin-1-yl)pyrimidin-4-yl]-4-(2,4,5-trifluorophenyl)piperidin-3-amine [Pei 2007]; 0.0000023 mM for (3R,4R)-1-(6-pyrrolidin-1-ylpyrimidin-4-yl)-4-(2,4,5-trifluorophenyl)piperidin-3-amine [Pei 2007]; 0.000003 mM for (3R,4R)-1-[6-[2-(trifluoromethyl)-5,6-dihydroimidazo[1,2-a]pyrazin-7(8H)-yl]pyrimidin-4-yl]-4-(2,4,5-trifluorophenyl)piperidin-3-amine [Pei 2007]; 0.0000038 mM for 3-[2-[(4R,5R)-5-amino-2-oxo-4-(2,4,5-trifluorophenyl)piperidin-1-yl]ethyl]benzoic acid [Pei 2007]; 0.000004 mM for (4R,5R)-5-amino-1-[2-[3-(methylsulfonyl)phenyl]ethyl]-4-(2,4,5-trifluorophenyl)piperidin-2-one [Pei 2007, Pei 2008]; 0.000004 mM for (3R,4R)-1-[6-[3-(methylsulfonyl)phenyl]pyrimidin-4-yl]-4-(2,4,5-trifluorophenyl)piperidin-3-amine [Pei 2007]; 0.0000061 mM for (3R,4R)-1-(6-phenylpyrimidin-4-yl)-4-(2,4,5-trifluorophenyl)piperidin-3-amine [Pei 2007]; 0.0000071 mM for (4R,5R)-5-amino-1-[2-(1,3-benzodioxol-5-yl)ethyl]-4-(2,4,5-trifluorophenyl)piperidin-2-one [Pei 2007]; 0.000011 mM for (3R,4R)-1-(6-piperidin-1-ylpyrimidin-4-yl)-4-(2,4,5-trifluorophenyl)piperidin-3-amine [Pei 2007]; 0.000012 mM for (4R,5R)-5-amino-1-[2-[4-(methylsulfonyl)phenyl]ethyl]-4-(2,4,5-trifluorophenyl)piperidin-2-one [Pei 2007]; 0.000012 mM for 6-[(3R,4R)-3-amino-4-(2,4,5-trifluorophenyl)piperidin-1-yl]-N,N-diethylpyrimidin-4-amine [Pei 2007]; 0.000013 mM for (3R,4R)-1-[4-[3-(methylsulfonyl)phenyl]-1,3,5-triazin-2-yl]-4-(2,4,5-trifluorophenyl)piperidin-3-amine [Pei 2007]
Ki in Homo sapiens: 0.000017 mM for (4R,5R)-5-amino-1-(2-phenylethyl)-4-(2,4,5-trifluorophenyl)piperidin-2-one [Pei 2007]; 0.000024 mM for (4R,5R)-5-amino-1-(2-pyridin-4-ylethyl)-4-(2,4,5-trifluorophenyl)piperidin-2-one [Pei 2007]; 0.0000833 mM for (4R,5R)-5-amino-1-[(2S)-2-phenylpropyl]-4-(2,4,5-trifluorophenyl)piperidin-2-one [Pei 2007]; 0.00014 mM for (3R,4R)-3-amino-N-phenyl-4-(2,4,5-trifluorophenyl)piperidine-1-carboxamide [Pei 2007]; 0.00027 mM for (4R,5R)-5-amino-1-(3-phenylpropyl)-4-(2,4,5-trifluorophenyl)piperidin-2-one [Pei 2007]; 0.00044 mM for (4R,5R)-5-amino-1-benzyl-4-(2,4,5-trifluorophenyl)piperidin-2-one [Pei 2007]; 0.00059 mM for (4R,5R)-5-amino-1-(morpholin-4-ylmethyl)-4-(2,4,5-trifluorophenyl)piperidin-2-one [Pei 2007]; 0.00093 mM for (4R,5R)-5-amino-4-(2-chlorophenyl)-1-(cyclohexylmethyl)piperidin-2-one [Pei 2007]; 0.0014 mM for (4R,5R)-5-amino-1-benzyl-4-(2-chlorophenyl)piperidin-2-one [Pei 2007]; 0.0016 mM for (4R,5R)-5-amino-4-(2-chlorophenyl)-1-phenylpiperidin-2-one [Pei 2007]; 0.00000003 mM for (2S)-1-[(2R)-2-(dihydroxyboranyl)pyrrolidin-1-yl]-1-oxopropan-2-aminium [Lai 2007]; 0.00000018 mM for L-Val-L-boroPro [Lai 2007]; 0.0000023 mM for (3R)-1-[(1R)-1-(dihydroxyboranyl)ethyl]-2-oxopyrrolidin-3-aminium [Lai 2007]; 0.0011 mM for (3S)-1-[(1R)-1-(dihydroxyboranyl)ethyl]-2-oxopyrrolidin-3-aminium [Lai 2007]; 0.0000001 mM for R-1438 [Gupta 2009a]; 0.0000006 mM for BMS-477118 [Gupta 2009a]; 0.000001 mM for ABT-279 [Gupta 2009a]; 0.000001 mM for Bl-1356 [Gupta 2009a]; 0.000007 mM for LY-2463665 [Gupta 2009a]; 0.000009 mM for MK-0431 [Gupta 2009a]; 0.000011 mM for NVP DPP728 [Gupta 2009a]; 0.000017 mM for LAF-237 [Gupta 2009a]; 0.000022 mM for GSK-823093C [Gupta 2009a]; 0.00008 mM for P32/P98 [Gupta 2009a]; 0.0000013 mM for ABT-341 [Pei 2008]; 0.0000017 mM for N-([(3S,5S)-5-[(3,3-difluoropyrrolidin-1-yl)carbonyl]pyrrolidin-3-yl]methyl)-3-[(4-methyl-1,3-thiazol-2-yl)sulfamoyl]benzamide [Pei 2008]; 0.000002 mM for 2-[[2-(3-aminopiperidin-1-yl)-5-methyl-4,6-dioxo-5,6-dihydropyrrolo[3,4-d]imidazol-1(4H)-yl]methyl]benzonitrile [Pei 2008]; 0.0000021 mM for (3R,4S)-1-[4-[3-(methylsulfonyl)phenyl]-1,3,5-triazin-2-yl]-4-(2,4,5-trifluorophenyl)pyrrolidin-3-amine [Pei 2008]; 0.0000022 mM for (2S)-1-[(2S,3S)-2-amino-3-methylpentanoyl]pyrrolidine-2-carbonitrile [Pei 2008]; 0.0000023 mM for (3S)-1-[6-[(3R,4R)-3-amino-4-(2,4,5-trifluorophenyl)piperidin-1-yl]pyrimidin-4-yl]pyrrolidin-3-ol [Pei 2008]; 0.0000031 mM for 4-[[(2R,5S)-5-[[(2S)-2-cyanopyrrolidin-1-yl]carbonyl]pyrrolidin-2-yl]methoxy]-3-(1-methylethyl)benzoic acid [Pei 2008]
Ki in Homo sapiens: 0.000004 mM for 3-[6-[(3R,4R)-3-amino-4-(2,4,5-trifluorophenyl)piperidin-1-yl]pyrimidin-4-yl]phenyl methanesulfonate [Pei 2008]; 0.000005 mM for N-[[(3S,5S)-5-(1,3-thiazolidin-3-ylcarbonyl)pyrrolidin-3-yl]methyl]-1,3-thiazole-4-carboxamide [Pei 2008]; 0.000012 mM for 2-[[2-(3-aminopiperidin-1-yl)-5,6-dimethyl-4,7-dioxo-4,5,6,7-tetrahydro-1H-imidazo[4,5-d]pyridazin-1-yl]methyl]benzonitrile [Pei 2008]; 0.000126 mM for P32/98 [Pei 2008]; 0.00041 mM for (2S,3S)-3-methyl-1-oxo-1-pyrrolidin-1-ylpentan-2-amine [Pei 2008]; 0.000000018 mM for H-(S)-valinyl-(R)-boro-proline (in 0.1 M HEPES, 0.14 M NaCl, pH 8.0, at 25°C) [Connolly 2008]; 0.000000027 mM for H-(S)-alaninyl-(R)-boro-proline (in 0.1 M HEPES, 0.14 M NaCl, pH 8.0, at 25°C) [Connolly 2008]; 0.0000004 mM for H-glycyl-(R)-boro-proline (in 0.1 M HEPES, 0.14 M NaCl, pH 8.0, at 25°C) [Connolly 2008]; 0.0000018 mM for H-(S)-glutamyl-(R)-boro-proline (in 0.1 M HEPES, 0.14 M NaCl, pH 8.0, at 25°C) [Connolly 2008]; 0.0000039 mM for H-(S)-valinyl-(R)-boro-alanine (in 0.1 M HEPES, 0.14 M NaCl, pH 8.0, at 25°C) [Connolly 2008]; 0.0000083 mM for H-(S)-Glu-(R)-boro-alanine (in 0.1 M HEPES, 0.14 M NaCl, pH 8.0, at 25°C) [Connolly 2008]; 0.000017 mM for H-(S)-glutaminyl-(R)-boro-alanine (in 0.1 M HEPES, 0.14 M NaCl, pH 8.0, at 25°C) [Connolly 2008]; 0.0033 mM for N-acetyl-(S)-valinyl-(R)-boro-proline (in 0.1 M HEPES, 0.14 M NaCl, pH 8.0, at 25°C) [Connolly 2008]; 0.000001 mM for BI 1356 [Thomas 2008]; 0.0000052 mM for ASP8497 (median inhibition concentration, in 25 mM HEPES, 140 mM NaCl, 80 mM MgCl2, 0.5% bovine serum albumin, at pH 7.3 and 25°C) [Someya 2008]
IC50 in Homo sapiens: 0.00014 mM for 6-{2-[2-(5-cyano-4,5-dihydropyrazol-1-yl)-2-oxoethylamino]ethylamino}nicotinonitrile (i.e. KR-62436, IC50: 0.00014 mM, selective competitive inhibitor, good lead compound for further development as a new anti-diabetic agent, almost completely inhibits DPP-IV mediated degradation of glucagon-like peptide-1) [Kim 2005]; 0.022 mM for L-isoleucinepyrrolidine (IC50: 0.022 mM) [Balzarini 2004]; 0.0003 mM for MCB3937 [Oefner 2007]; 0.0000018 mM for (3S,5S)-5-[[(2S)-2-cyanopyrrolidin-1-yl]carbonyl]-N,N-dimethylpyrrolidine-3-carboxamide [Kondo 2007a]; 0.0000024 mM for 3-[(3S,5S)-5-[[(2S)-2-cyanopyrrolidin-1-yl]carbonyl]pyrrolidin-3-yl]-N,N-dimethylpropanamide [Kondo 2007a]; 0.0000034 mM for (2S)-1-[[(2S,4S)-4-propylpyrrolidin-2-yl]carbonyl]pyrrolidine-2-carbonitrile [Kondo 2007a]; 0.0000035 mM for (2S)-1-[[(2S,4S)-4-allylpyrrolidin-2-yl]carbonyl]pyrrolidine-2-carbonitrile [Kondo 2007a]; 0.0000035 mM for (3S,5S)-5-[[(2S)-2-cyanopyrrolidin-1-yl]carbonyl]-N-methylpyrrolidine-3-carboxamide [Kondo 2007a]; 0.0000038 mM for (2S)-1-[[(2S,4R)-4-(2-hydroxyethyl)pyrrolidin-2-yl]carbonyl]pyrrolidine-2-carbonitrile [Kondo 2007a]; 0.000004 mM for (2S)-1-[[(2S,4S)-4-(azetidin-1-ylcarbonyl)pyrrolidin-2-yl]carbonyl]pyrrolidine-2-carbonitrile [Kondo 2007a]; 0.0000043 mM for (2S)-1-[[(2S,4S)-4-(morpholin-4-ylcarbonyl)pyrrolidin-2-yl]carbonyl]pyrrolidine-2-carbonitrile [Kondo 2007a]; 0.0000044 mM for (3S,5S)-5-[[(2S)-2-cyanopyrrolidin-1-yl]carbonyl]-N-ethylpyrrolidine-3-carboxamide [Kondo 2007a]; 0.0000045 mM for 2-[(3R,5S)-5-[[(2S)-2-cyanopyrrolidin-1-yl]carbonyl]pyrrolidin-3-yl]-N,N-dimethylacetamide [Kondo 2007a]; 0.0000048 mM for (2S)-1-[[(2S,4S)-4-(thiomorpholin-4-ylcarbonyl)pyrrolidin-2-yl]carbonyl]pyrrolidine-2-carbonitrile [Kondo 2007a]; 0.0000049 mM for (2S)-1-[[(2S,4S)-4-(piperidin-1-ylcarbonyl)pyrrolidin-2-yl]carbonyl]pyrrolidine-2-carbonitrile [Kondo 2007a]; 0.0000049 mM for (3S,5S)-5-[[(2S)-2-cyanopyrrolidin-1-yl]carbonyl]-N-ethyl-N-methylpyrrolidine-3-carboxamide [Kondo 2007a]; 0.0000056 mM for (2S)-1-[[(2S,4S)-4-(pyrrolidin-1-ylcarbonyl)pyrrolidin-2-yl]carbonyl]pyrrolidine-2-carbonitrile [Kondo 2007a]; 0.0000056 mM for (2S)-1-[[(2S,4S,5S)-4-(1,3-dihydro-2H-isoindol-2-ylcarbonyl)-5-methylpyrrolidin-2-yl]carbonyl]pyrrolidine-2-carbonitrile [Kondo 2007a]; 0.0000057 mM for (3S,5S)-5-[[(2S)-2-cyanopyrrolidin-1-yl]carbonyl]-N-propylpyrrolidine-3-carboxamide [Kondo 2007a]; 0.000006 mM for (3S,5S)-5-[[(2S)-2-cyanopyrrolidin-1-yl]carbonyl]-N,N-diethylpyrrolidine-3-carboxamide [Kondo 2007a]
IC50 in Homo sapiens: 0.0000062 mM for (2S)-1-[[(2S,4S,5S)-5-methyl-4-(thiomorpholin-4-ylcarbonyl)pyrrolidin-2-yl]carbonyl]pyrrolidine-2-carbonitrile [Kondo 2007a]; 0.0000063 mM for (2S)-1-[[(2S,4S)-4-(hydroxymethyl)pyrrolidin-2-yl]carbonyl]pyrrolidine-2-carbonitrile [Kondo 2007a]; 0.0000065 mM for (2S)-1-[[(2S,4S,5S)-5-methyl-4-(pyrrolidin-1-ylcarbonyl)pyrrolidin-2-yl]carbonyl]pyrrolidine-2-carbonitrile [Kondo 2007a]; 0.0000077 mM for (3S,5S)-5-[[(2S)-2-cyanopyrrolidin-1-yl]carbonyl]pyrrolidine-3-carboxamide [Kondo 2007a]; 0.0000083 mM for (2S)-1-[[(2S,4S)-4-(azepan-1-ylcarbonyl)pyrrolidin-2-yl]carbonyl]pyrrolidine-2-carbonitrile [Kondo 2007a]; 0.00001 mM for (2S,3S,5S)-5-[[(2S)-2-cyanopyrrolidin-1-yl]carbonyl]-N,N,2-trimethylpyrrolidine-3-carboxamide [Kondo 2007a]; 0.000011 mM for (2S)-1-[(4S)-4-(azocan-1-ylcarbonyl)-L-prolyl]pyrrolidine-2-carbonitrile [Kondo 2007a]; 0.000013 mM for (2S)-1-[[(2S,4S,5S)-4-(azetidin-1-ylcarbonyl)-5-methylpyrrolidin-2-yl]carbonyl]pyrrolidine-2-carbonitrile [Kondo 2007a]; 0.000013 mM for (2S)-1-[[(2S,4S,5S)-5-methyl-4-(piperidin-1-ylcarbonyl)pyrrolidin-2-yl]carbonyl]pyrrolidine-2-carbonitrile [Kondo 2007a]; 0.000015 mM for (2S,3S,5S)-5-[[(2S)-2-cyanopyrrolidin-1-yl]carbonyl]-N-ethyl-N,2-dimethylpyrrolidine-3-carboxamide [Kondo 2007a]; 0.000016 mM for [(3R,5S)-5-[[(2S)-2-cyanopyrrolidin-1-yl]carbonyl]pyrrolidin-3-yl]acetic acid [Kondo 2007a]; 0.00002 mM for (2S)-1-[(2S)-pyrrolidin-2-ylcarbonyl]pyrrolidine-2-carbonitrile [Kondo 2007a]; 0.00002 mM for (2S)-1-[[(2S,4S,5S)-5-methyl-4-(morpholin-4-ylcarbonyl)pyrrolidin-2-yl]carbonyl]pyrrolidine-2-carbonitrile [Kondo 2007a]; 0.0000033 mM for (2S)-1-[[(2S,4R)-4-(4-hydroxy-2,6-dimethylphenyl)pyrrolidin-2-yl]carbonyl]pyrrolidine-2-carbonitrile (37°C, pH 7.4) [Kondo 2007b]; 0.0000039 mM for (2S)-1-[[(2S,4R)-4-(3-hydroxyphenyl)pyrrolidin-2-yl]carbonyl]pyrrolidine-2-carbonitrile (37°C, pH 7.4) [Kondo 2007b]; 0.0000049 mM for (2S)-1-[[(2S,4R)-4-(3-hydroxy-2-methoxy-6-methylphenyl)pyrrolidin-2-yl]carbonyl]pyrrolidine-2-carbonitrile (37°C, pH 7.4) [Kondo 2007b]; 0.0000053 mM for (2S)-1-[[(2S,4R)-4-(3-hydroxy-2,4,6-trimethylphenyl)pyrrolidin-2-yl]carbonyl]pyrrolidine-2-carbonitrile (37°C, pH 7.4) [Kondo 2007b]; 0.0000071 mM for (2S)-1-[[(2S,4R)-4-(3-hydroxy-2-methoxy-6-methylphenyl)pyrrolidin-2-yl]carbonyl]pyrrolidine-2-carbonitrile (37°C, pH 7.4) [Kondo 2007b]; 0.0000083 mM for (2S)-1-[[(2S,4R)-4-(4-hydroxy-2-methoxy-6-methylphenyl)pyrrolidin-2-yl]carbonyl]pyrrolidine-2-carbonitrile (37°C, pH 7.4) [Kondo 2007b]

References:
[Baer 2003] Baer, J.W.; Gerhartz, B.; Hoffmann, T.; Rosche, F.; Demuth, H.U. Characterisation of human DP IV produced by a Pichia pastoris expression system (2003), Adv. Exp. Med. Biol., 524, 103-108.
[Stoeckel-Maschek 2003] Stoeckel-Maschek, A.; Stiebitz, B.; Faust, J.; Born, I.; Kaehne, T.; Gorrell, M.D.; Neubert, K. Different inhibition mechanisms of dipeptidyl peptidase IV by tryptophan containing peptides and amides (2003), Adv. Exp. Med. Biol., 524, 69-72.
[Leiting 2003] Leiting, B.; Pryor, K.D.; Wu, J.K.; Marsilio, F.; Patel, R.A.; Craik, C.S.; Ellman, J.A.; Cummings, R.T.; Thornberry, N.A. Catalytic properties and inhibition of proline-specific dipeptidyl peptidases II, IV and VII (2003), Biochem. J., 371, 525-532.
[Lorey 2003] Lorey, S.; Stockel-Maschek, A.; Faust, J.; Brandt, W.; Stiebitz, B.; Gorrell, M.D.; Kahne, T.; Mrestani-Klaus, C.; Wrenger, S.; Reinhold, D.; Ansorge, S.; Neubert, K. Different modes of dipeptidyl peptidase IV (CD26) inhibition by oligopeptides derived from the N-terminus of HIV-1 Tat indicate at least two inhibitor binding sites (2003), Eur. J. Biochem., 270, 2147-2156.
[Thoma 2003] Thoma, R.; Loffler, B.; Stihle, M.; Huber, W.; Ruf, A.; Hennig, M. Structural basis of proline-specific exopeptidase activity as observed in human dipeptidyl peptidase-IV (2003), Structure, 11, 947-959.
[Longenecker 2006] Longenecker, K.L.; Stewart, K.D.; Madar, D.J.; Jakob, C.G.; Fry, E.H.; Wilk, S.; Lin, C.W.; Ballaron, S.J.; Stashko, M.A.; Lubben, T.H.; Yong, H.; Pireh, D.; Pei, Z.; Basha, F.; Wiedeman, P.E.; von Geldern, T.W.; Trevillyan, J.M.; Stoll, V.S. Crystal structures of DPP-IV (CD26) from rat kidney exhibit flexible accommodation of peptidase-selective inhibitors (2006), Biochemistry, 45, 7474-7482.
[Kim 2005] Kim, K.R.; Rhee, S.D.; Kim, H.Y.; Jung, W.H.; Yang, S.D.; Kim, S.S.; Ahn, J.H.; Cheon, H.G. KR-62436, 6-{2-[2-(5-cyano-4,5-dihydropyrazol-1-yl)-2-oxoethylamino]ethylamino}nicotinonitrile, is a novel dipeptidyl peptidase-IV (DPP-IV) inhibitor with anti-hyperglycemic activity (2005), Eur. J. Pharmacol., 518, 63-70.
[Balzarini 2004] Balzarini, J.; Andersson, E.; Schols, D.; Proost, P.; Van Damme, J.; Svennerholm, B.; Horal, P.; Vahlne, A. Obligatory involvement of CD26/dipeptidyl peptidase IV in the activation of the antiretroviral tripeptide glycylprolylglycinamide (GPG-NH(2)) (2004), Int. J. Biochem. Cell Biol., 36, 1848-1859.
[Pei 2006] Pei, Z.; Li, X.; Longenecker, K.; von Geldern, T.W.; Wiedeman, P.E.; Lubben, T.H.; Zinker, B.A.; Stewart, K.; Ballaron, S.J.; Stashko, M.A.; Mika, A.K.; Beno, D.W.; Long, M.; Wells, H.; Kempf-Grote, A.J.; Madar, D.J.; McDermott, T.S.; Bhagavatula, L.; Fickes, M.G.; Pireh, D.; Solomon, L.R.; Lake, M.R.; Edalji, R.; Fry, E.H.; Sham, H.L.; Trevillyan, J.M. Discovery, structure-activity relationship, and pharmacological evaluation of (5-substituted-pyrrolidinyl-2-carbonyl)-2-cyanopyrrolidines as potent dipeptidyl peptidase IV inhibitors (2006), J. Med. Chem., 49, 3520-3535.
[Oefner 2007] Oefner, C.; Pierau, S.; Schulz, H.; Dale, G.E. Structural studies of a bifunctional inhibitor of neprilysin and DPP-IV (2007), Acta Crystallogr. Sect. D, 63, 975-981.
[Kondo 2007a] Kondo, T.; Nekado, T.; Sugimoto, I.; Ochi, K.; Takai, S.; Kinoshita, A.; Tajima, Y.; Yamamoto, S.; Kawabata, K.; Nakai, H.; Toda, M. Design and synthesis of new potent dipeptidyl peptidase IV inhibitors with enhanced ex vivo duration (2007), Bioorg. Med. Chem., 15, 2631-2650.
[Kondo 2007b] Kondo, T.; Sugimoto, I.; Nekado, T.; Ochi, K.; Ohtani, T.; Tajima, Y.; Yamamoto, S.; Kawabata, K.; Nakai, H.; Toda, M. Design and synthesis of long-acting inhibitors of dipeptidyl peptidase IV (2007), Bioorg. Med. Chem., 15, 2715-2735.
[Magnin 2006] Magnin, D.R.; Taunk, P.C.; Robertson, J.G.; Wang, A.; Marcinkeviciene, J.; Kirby, M.S.; Hamann, L.G. Seco-prolinenitrile inhibitors of dipeptidyl peptidase IV define minimal pharmacophore requirements at P1 (2006), Bioorg. Med. Chem. Lett., 16, 1731-1734.
[Simpkins 2007] Simpkins, L.M.; Bolton, S.; Pi, Z.; Sutton, J.C.; Kwon, C.; Zhao, G.; Magnin, D.R.; Augeri, D.J.; Gungor, T.; Rotella, D.P.; Sun, Z.; Liu, Y.; Slusarchyk, W.S.; Marcinkeviciene, J.; Robertson, J.G.; Wang, A.; Robl, J.A.; Atwal, K.S.; Zahler, R.L.; Parker, R.A.; Kirby, M.S.; Hamann, L.G. Potent non-nitrile dipeptidic dipeptidyl peptidase IV inhibitors (2007), Bioorg. Med. Chem. Lett., 17, 6476-6480.
[Madar 2006] Madar, D.J.; Kopecka, H.; Pireh, D.; Yong, H.; Pei, Z.; Li, X.; Wiedeman, P.E.; Djuric, S.W.; Von Geldern, T.W.; Fickes, M.G.; Bhagavatula, L.; McDermott, T.; Wittenberger, S.; Richards, S.J.; Longenecker, K.L.; Stewart, K.D.; Lubben, T.H.; Ballaron, S.J.; Stashko, M.A.; Long, M.A.; Wells, H.; Zinker, B.A. Discovery of (2-(4-((2-(2S,5R)-2-cyano-5-ethynyl-1-pyrrolidinyl)-2-oxoethyl)amino)-4-methyl-1-piperidinyl)-4-pyridinecarboxylic acid (ABT-279): a very potent, selective, effective, and well-tolerated inhibitor of dipeptidyl peptidase-IV, useful for the treatment of diabetes (2006), J. Med. Chem., 49, 6416-6420.
[Pei 2007] Pei, Z.; Li, X.; von Geldern, T.W.; Longenecker, K.; Pireh, D.; Stewart, K.D.; Backes, B.J.; Lai, C.; Lubben, T.H.; Ballaron, S.J.; Beno, D.W.; Kempf-Grote, A.J.; Sham, H.L.; Trevillyan, J.M. Discovery and structure-activity relationships of piperidinone- and piperidine-constrained phenethylamines as novel, potent, and selective dipeptidyl peptidase IV inhibitors (2007), J. Med. Chem., 50, 1983-1987.
[Lai 2007] Lai, J.H.; Wu, W.; Zhou, Y.; Maw, H.H.; Liu, Y.; Milo, L.J.; Poplawski, S.E.; Henry, G.D.; Sudmeier, J.L.; Sanford, D.G.; Bachovchin, W.W. Synthesis and characterization of constrained peptidomimetic dipeptidyl peptidase IV inhibitors: amino-lactam boroalanines (2007), J. Med. Chem., 50, 2391-2398.
[Gupta 2009a] Gupta, R.; Walunj, S.S.; Tokala, R.K.; Parsa, K.V.; Singh, S.K.; Pal, M. Emerging drug candidates of dipeptidyl peptidase IV (DPP IV) inhibitor class for the treatment of type 2 diabetes (2009), Curr. Drug Targets, 10, 71-87.
[Pei 2008] Pei, Z. From the bench to the bedside: dipeptidyl peptidase IV inhibitors, a new class of oral antihyperglycemic agents (2008), Curr. Opin. Drug Discov. Devel., 11, 512-532.
[Gallwitz 2008] Gallwitz, B. Saxagliptin, a dipeptidyl peptidase IV inhibitor for the treatment of type 2 diabetes (2008), IDrugs, 11, 906-917.
[Connolly 2008] Connolly, B.A.; Sanford, D.G.; Chiluwal, A.K.; Healey, S.E.; Peters, D.E.; Dimare, M.T.; Wu, W.; Liu, Y.; Maw, H.; Zhou, Y.; Li, Y.; Jin, Z.; Sudmeier, J.L.; Lai, J.H.; Bachovchin, W.W. Dipeptide boronic acid inhibitors of dipeptidyl peptidase IV: determinants of potency and in vivo efficacy and safety (2008), J. Med. Chem., 51, 6005-6013.
[Thomas 2008] Thomas, L.; Eckhardt, M.; Langkopf, E.; Tadayyon, M.; Himmelsbach, F.; Mark, M. (R)-8-(3-amino-piperidin-1-yl)-7-but-2-ynyl-3-methyl-1-(4-methyl-quinazolin-2-ylmethyl)-3,7-dihydro-purine-2,6-dione (BI 1356), a novel xanthine-based dipeptidyl peptidase 4 inhibitor, has a superior potency and longer duration of action compared with oth (2008), J. Pharmacol. Exp. Ther., 325, 175-182.
[Someya 2008] Someya, Y.; Tahara, A.; Nakano, R.; Matsuyama-Yokono, A.; Nagase, I.; Fukunaga, Y.; Takasu, T.; Hayakawa, M.; Shibasaki, M. Pharmacological profile of ASP8497, a novel, selective, and competitive dipeptidyl peptidase-IV inhibitor, in vitro and in vivo (2008), Naunyn Schmiedebergs Arch. Pharmacol., 377, 209-217.
[Lam 2012] Lam, B.; Zhang, Z.; Stafford, J.A.; Skene, R.J.; Shi, L.; Gwaltney, S.L. Structure-based design of pyridopyrimidinediones as dipeptidyl peptidase IV inhibitors (2012), Bioorg. Med. Chem. Lett., 22, 6628-6631.
[Zhang 2012] Zhang, X.; Wang, J.; Su, M.; Li, Z.; Li, J.; Li, J.; Liu, H. Discovering novel alpha-aminoacyl-containing proline derivatives with potent and selective inhibitory activity against dipeptidyl peptidase IV: design, synthesis, biological evaluation, and molecular modeling (2012), Chem. Biol. Drug Des., 80, 843-852.
[Sharma 2013] Sharma, M.; Singh, D.; Gupta, M. Synthesis and evaluation of thiouracil derivatives as dipeptidyl peptidase IV inhibitors (2013), Chem. Biol. Drug Des., 81, 257-264.
[Zhu 2013] Zhu, L.; Li, Y.; Qiu, L.; Su, M.; Wang, X.; Xia, C.; Qu, Y.; Li, J.; Li, J.; Xiong, B.; Shen, J. Design and synthesis of 4-(2,4,5-trifluorophenyl)butane-1,3-diamines as dipeptidyl peptidase IV inhibitors (2013), ChemMedChem, 8, 1104-1116.
[Lee 2017] Lee, H.K.; Kim, M.K.; Kim, H.D.; Kim, H.J.; Kim, J.W.; Lee, J.O.; Kim, C.W.; Kim, E.E. Unique binding mode of evogliptin with human dipeptidyl peptidase IV (2017), Biochem. Biophys. Res. Commun., 494, 452-459 .
[Zhang 2019] Zhang, Y.; Liu, H.; Hong, H.; Luo, Y. Purification and identification of dipeptidyl peptidase IV and angiotensin-converting enzyme inhibitory peptides from silver carp (Hypophthalmichthys molitrix) muscle hydrolysate (2019), Eur. Food Res. Technol., 245, 243-255 .